Caption: a) A dynamical regulation model of host responses against blood-stage malaria. We condensed the complexity of the vertebrate innate response against malaria into two independent pathways responsible for general RBC clearance and targeted iRBC clearance (represented by the yellow and green block, respectively). We modelled each pathway using a single differential equation, the activity of which is denoted Ni where the subscript i indicates the identity of each response: general RBC clearance, i = 1; and targeted iRBC clearance, i = 2. (The schematic shows the example of i = 1.) For each response type, the host detects a within-host cue, Ci. The product of the cue and the strength constant, ψi, activates the response. The activity of a response decays spontaneously with a half-life, ϕi. The output of each host response feeds back to influence the within-host infection dynamics (indicated by the coloured arrows in panel b). b) Dynamics of RBCs and blood-stage malaria parasites within the host. Recruitment into and transitions among components of the asexual cycle are indicated with black arrows. Background mortality for different components is indicated by grey arrows. General clearance of RBCs and targeted clearance of iRBCs are marked with yellow and green arrows, respectively. Replenishment of RBCs (erythropoiesis) is indicated in blue.
Paper: Uncovering drivers of dose-dependence and individual variation in malaria infection outcomes. Tsukushi Kamiya, et al. PLoS Comput Biol. 2020 Oct;16(10):e1008211. PMC7544130, F2
Pathway figure: a) A dynamical regulation model of host responses against blood-stage malaria
